Ankrah2021 - Genome scale metabolic model of Drosophila gut microbe Lactobacillus plantarum (BioModels MODEL2002040006): Reactions with no subsystem
Organism: Lactiplantibacillus plantarum
1 reaction.

1. GLCNt
   D-Gluconate [extracellular] + H+ [extracellular] ⇌ D-Gluconate [cytoplasm] + H+ [cytoplasm]